Text mining of the figure suggests these Homo sapiens genes: TRADD, TNF, CASP8, CASP3, MAP3K7, NFKB1, ITCH, CFLAR, CCL2, CXCL1, JUNB, MMP9, MMP3, ICAM1

Caption: Potential target pathway analysis of cordycepin combined with doxorubicin against breast cancer. Green indicates the predicted effective target; blue indicates the predicted effective biological process; light blue indicates the predicted effective signal pathway; and gray indicates the potential target to be confirmed
Paper: Cordycepin Enhances the Therapeutic Efficacy of Doxorubicin in Treating Triple-Negative Breast Cancer. Haichen Huang, et al. Int J Mol Sci. 2024 Jul;25(13). PMC11241178, F8
Pathway figure: Target pathway analysis of cordycepin combined with doxorubicin against breast cancer
